# mini-ykkC regulon

Organism: Caulobacter sp. K31
Source: RegPrecise 3
Regulator type: RNA regulatory element
Size: 1 genes in 1 operons
Method: comparative genomics reconstruction; positions are relative to the first gene's start codon

Regulated operons:
Operon ykkC
  Element: GGCGCGGGGACGACC... at -128 (score 46.9)
  ykkC (Caul_4732): Quaternary ammonium compound-resistance protein sugE

Biological process: Multidrug resistance
Regulator family: RF01068
Regulog: mini-ykkC - Caulobacterales
